Organism: Homo sapiens
Source: UniProt family, family

Members (3):
- RYR1, RYR2, RYR3

Category: Ryanodine receptor (TC 1.A.3.1)